calcitonin gene-related peptide (8-37)
Rattus norvegicus, Comparative Toxicogenomics Database, MeSH C058636

Interactions in context:
- calcitonin gene-related peptide (8-37) inhibits the reaction [CALCA protein inhibits the reaction [Lipopolysaccharides results in increased expression of NOS2 protein]] (PMID 21803157)
- calcitonin gene-related peptide (8-37) inhibits the reaction [CALCA protein inhibits the reaction [Lipopolysaccharides results in increased secretion of IL6 protein]] (PMID 21803157)
- calcitonin gene-related peptide (8-37) inhibits the reaction [CALCA protein inhibits the reaction [Lipopolysaccharides results in increased secretion of TNF protein]] (PMID 21803157)
- calcitonin gene-related peptide (8-37) inhibits the reaction [CALCA protein results in increased susceptibility to Acetylcholine] (PMID 16616212)

Effects on cell and tissue processes:
- calcitonin gene-related peptide (8-37) inhibits the reaction [Brimonidine Tartrate results in increased vasoconstriction], in Iris (PMID 9457653)
- calcitonin gene-related peptide (8-37) inhibits the reaction [Nicotine results in increased vasodilation], in Mesenteric Arteries (PMID 10882393)
- calcitonin gene-related peptide (8-37) results in decreased vasodilation, in Iris (PMID 9457653)
